Pathway figure: Primary targets of lithium in the cell are the glycogen synthase kinase 3/A (Gsk3/A) and inositol trisphosphate (InsP3) signalling pathways
Paper: Pharmacogenetics in model systems: Defining a common mechanism of action for mood stabilisers. Robin S.B. Williams. Prog Neuropsychopharmacol Biol Psychiatry. ;29(6):1029-1037. PMC1249490, F3
Candidate Homo sapiens genes, from OCR of the figure and alias matching: HSPG2, PLCE1, PLCZ1, PLCB1, PLCB2, PLCB3, PLCB4, PLCD1, PLCD3, PLCD4, PLCG1, PLCG2, WNT1, WNT2, WNT2B, WNT3, WNT3A, WNT4, WNT6, WNT7A, WNT7B, WNT8A, WNT8B, WNT9A, WNT9B, WNT10A, WNT10B, WNT11, WNT16, WNT5A, WNT5B, CASR, CXADR, PRKAR1A, SPG7, NR1I3, TRIM13, CXADRP1, GNAS, GNAL, GSK3A, GSK3B, MINPP1

Caption: The primary targets of lithium in the cell are the glycogen synthase kinase 3/A (Gsk3/A) and inositol trisphosphate (InsP3) signalling pathways. Lithium inhibits mammalian Gsk3 or the Dictyostelium discoideum homologue, GskA, causing changes in the cytoskeletan and in gene transcription. Lithium also inhibits the recycling of inositol phosphates, by inhibiting inositol monophosphatase (IMPase) and inositol polyphosphatase (IPPase). The ‘inositol depletion’ theory of bipolar disorder treatment proposes that the therapeutic effect of lithium is to reduce inositol levels in the cell, resulting in the attenuation of an over-stimulated InsP3signalling pathway. Prolyl oligopeptidase presumably regulates the cleavage of an oligopeptide signal controlling the activity of multiple inositol polyphosphate phosphatase (MIPP), which functions to breakdown higher-order inositol phosphates to InsP3. Abbreviations: DAG: diacylglycerol; GS: glycogen synthase; Gsk3/A, glycogen synthase kinase A/3; IMPase; inositol monophosphatase; InsP5 – 6: inositol pentakisphosphate and hexakisphosphate; InsP3: inositol (1,3,5) trisphosphate; IPPase: inositol polyphospatase; PIP2: phosphatidylinositol bisphosphate; PLC: phospholipase C.
